Role of bicarbonate generated by AIBCA in gluconeogenesis ll pathway
Ascaris lumbricoides β carbonic anhydrase: a potential target enzyme for treatment of ascariasis. Reza Zolfaghari Emameh, et al. Parasit Vectors. 2015;8:479. PMC4575479, F5

Role of bicarbonate generated by AIBCA in gluconeogenesis ll pathway. The conversion of CO2 to HCO3− is catalyzed by β-CA, which is shown with a purple arrow. HCO3− is a major element in conversion of pyruvate to oxaloacetate. Oxaloacetate is used to generate aspartate, citrate, and phosphoenolpyruvate through transamination, citric acid cycle, and gluconeogenesis pathways, respectively
